3-(1,1-dimethyl-heptyl)-1-9-dihydroxy-benzo(c)chromen-6-one
organism not stated, Comparative Toxicogenomics Database, MeSH C500323

Interactions in context:
- 3-(1,1-dimethyl-heptyl)-1-9-dihydroxy-benzo(c)chromen-6-one binds to and results in increased activity of CNR2 protein (PMID 18664590)
